mevastatin + 2 reduced [2Fe-2S]-[ferredoxin] + O2 + 2 H(+) = pravastatin lactone + 2 oxidized [2Fe-2S]-[ferredoxin] + H2O
Rhea reaction RHEA:51668

Left side:
- mevastatin: CHEBI:34848; formula C23H34O5, charge 0; SMILES CC[C@H](C)C(=O)O[C@H]1CCC=C2C=C[C@H](C)[C@H](CC[C@@H]3C[C@@H](O)CC(=O)O3)[C@H]21
- O2 [dioxygen]: CHEBI:15379; formula O2, charge 0; SMILES O=O
- 2 x reduced [2Fe-2S]-[ferredoxin]: GENERIC:10001; reactive part [2Fe-2S](1+) (CHEBI:33738)
- 2 x H(+) [hydron]: CHEBI:15378; formula H, charge 1; SMILES [H+]
Right side:
- pravastatin lactone: CHEBI:145933; formula C23H34O6, charge 0; SMILES CC[C@H](C)C(=O)O[C@H]1C[C@H](O)C=C2C=C[C@H](C)[C@H](CC[C@@H]3C[C@@H](O)CC(=O)O3)[C@H]21
- H2O [water]: CHEBI:15377; formula H2O, charge 0; SMILES O
- 2 x oxidized [2Fe-2S]-[ferredoxin]: GENERIC:10000; reactive part [2Fe-2S](2+) (CHEBI:33737)
Reaction SMILES (left to right): [H][C@@]12C(=CCC[C@@H]1OC(=O)[C@@H](C)CC)/C=C\[C@H](C)[C@@H]2CC[C@@H]1C[C@@H](O)CC(=O)O1.S1[Fe]S[Fe+]1.S1[Fe]S[Fe+]1.O=O.[H+].[H+]>>[H][C@@]12C(=C[C@@H](O)C[C@@H]1OC(=O)[C@@H](C)CC)/C=C\[C@H](C)[C@@H]2CC[C@@H]1C[C@@H](O)CC(=O)O1.S1[Fe+]S[Fe+]1.S1[Fe+]S[Fe+]1.[H]O[H]
Status: approved, chemically balanced.

Enzymes curated in Swiss-Prot (1 proteins, 1 organisms):
- Priestia megaterium (strain ATCC 12872 / QMB1551) (Bacillus megaterium): BMQ_pBM50008, Cytochrome P450 CYP107DY1 (D5E3H2; experimental; PMID:27816653)

Literature: PMID:27816653
